Automatic matches of the figure's words to Homo sapiens gene names (unchecked): CDK6, CDK4, CDK2, MDM2, ATR, ATM

Caption: p53 suppresses the cell proliferation mediated by the Rb-E2F pathway. Phosphorylation of Rb by CDK4/6-cyclin D and CDK2-cyclin E causes the dissociation of Rb from E2F to promote cell cycle progression. In response to DNA damage, ataxia telangiectasia mutated (ATM) or ataxia telangiectasia and Rad3-related protein (ATR) are activated and phosphorylate p53 either directly or through Chk1/2. Phosphorylated p53 dissociates from Mdm2 and is thereby stabilized. Active p53 then induces the transcription of its target genes involving p21 WAF1, resulting in the inhibition of CDK2-cyclin E activity.
Paper: Functions of the Tumor Suppressors p53 and Rb in Actin Cytoskeleton Remodeling. Takahiro Ebata, et al. Biomed Res Int. 2016;2016:9231057. PMC5203884, F1
Pathway figure: p53 suppresses the cell proliferation mediated by the Rb-E2F pathway
